MFF (Homo sapiens): relations recorded in PhosphoSitePlus

MFF has its phosphorylation controlled by MAPK14 [PMID 17081983, 18212344, 18707149, 19651622, 20068231, 20164059 and 23 more]; PRKAA2 [PMID 23749302, 24719451, 27251275, 30631047, 34010649, 36481655]; PRKD1 [PMID 17081983, 18212344, 18707149, 19651622, 20068231, 20164059 and 25 more]; PRKD2 [PMID 23749302, 24719451, 27251275, 30631047, 34010649, 36481655]; PRKD3 [PMID 23749302, 24719451, 27251275, 30631047, 34010649, 36481655].